MNXR181944: aldehyde dehydrogenase [NAD(P)+]

Reaction: NADH (MNXM10) + (11Z, 13Z)-icosa-11,13-dienoate (MNXM40789) = isopimara-7,15-dienal (MNXM734844) + NAD(+) (MNXM8) + H2O (WATER)
Not balanced or not checked.
Compounds:
- NADH (MNXM10; chebi:57945), C21H27N7O14P2, charge -2, SMILES NC(=O)C1=CN([C@@H]2O[C@H](COP(=O)([O-])OP(=O)([O-])OC[C@H]3O[C@@H](N4C=NC5=C4N=CN=C5N)[C@H](O)[C@@H]3O)[C@@H](O)[C@H]2O)C=CC1
- (11Z, 13Z)-icosa-11,13-dienoate (MNXM40789; metacycM:CPD-9792), C20H35O2, charge -1, SMILES CCCCCC/C=C\C=C/CCCCCCCCCC(=O)[O-]
- isopimara-7,15-dienal (MNXM734844; chebi:52485), C20H30O, charge 0, SMILES C=C[C@@]1(C)CC[C@H]2C(=CC[C@@H]3[C@]2(C)CCC[C@@]3(C)C=O)C1
- NAD(+) (MNXM8; chebi:57540), C21H26N7O14P2, charge -1, SMILES NC(=O)C1=CC=C[N+]([C@@H]2O[C@H](COP(=O)([O-])OP(=O)([O-])OC[C@H]3O[C@@H](N4C=NC5=C4N=CN=C5N)[C@H](O)[C@@H]3O)[C@@H](O)[C@H]2O)=C1
- H2O (WATER; mnx:WATER), H2O, charge 0, SMILES [H]O[H]
EC numbers: 1.2.1.5 (aldehyde dehydrogenase [NAD(P)(+)])

The same reaction in each source database:
- ModelSEED rxn36634 (aldehyde dehydrogenase [NAD(P)+]; ALDEHYDE-DEHYDROGENASE-NADORNOP+-RXN.c.metaexp.CPD-8728_CPD-9792_NAD_NADH; ALDH; aldehyde:NAD(P)+ oxidoreductase): H2O + NAD + 4 H+ + Isopimaradienal = NADH + 11Z, 13Z-eicosadienoate
